N(6)-biotinyl-L-lysyl-[protein] (cpd42027) in ModelSEED biochemistry

Formed in:
- ATP + BIOT + L-lysyl-[protein] <=> PPi + AMP + H+ + N(6)-biotinyl-L-lysyl-[protein] (rxn48708)
- Dimethylacryloyl-CoA + N(6)-carboxybiotinyl-L-lysyl-[protein] <=> 3-Methylglutaconyl-CoA + N(6)-biotinyl-L-lysyl-[protein] (rxn48802)
- H+ [inside] + Na+ [inside] + N(6)-carboxybiotinyl-L-lysyl-[protein] [inside] <=> CO2 [inside] + Na+ [outside] + N(6)-biotinyl-L-lysyl-[protein] [inside] (rxn51709)
- Acetyl-CoA + N(6)-carboxybiotinyl-L-lysyl-[protein] <=> Malonyl-CoA + N(6)-biotinyl-L-lysyl-[protein] (rxn53754)
- Biotinyl-5-AMP + L-lysyl-[protein] <=> AMP + 2 H+ + N(6)-biotinyl-L-lysyl-[protein] (rxn54720)
- Propionyl-CoA + N(6)-carboxybiotinyl-L-lysyl-[protein] <=> Methylmalonyl-CoA + N(6)-biotinyl-L-lysyl-[protein] (rxn56124)
Consumed in:
- ATP + H2CO3 + N(6)-biotinyl-L-lysyl-[protein] <=> ADP + Phosphate + H+ + N(6)-carboxybiotinyl-L-lysyl-[protein] (rxn48838)
- Malonyl-acyl-carrierprotein- + N(6)-biotinyl-L-lysyl-[protein] <=> Acetyl-ACP + N(6)-carboxybiotinyl-L-lysyl-[protein] (rxn49523)
- H2O + NAD + N(6)-biotinyl-L-lysyl-[protein] <=> Nicotinamide + 2''-O-biotinyl-ADP-D-ribose + L-lysyl-[protein] (rxn56929)